MNXR154139: Formation of 7-Hydroxy-Octanoate

Reaction: H(+) (MNXM1) + O2 (MNXM735438) + NADPH (MNXM738702) + octanoate (MNXM750) = 7-Hydroxy-Octanoate (MNXM39121) + NADP(+) (MNXM5) + H2O (WATER)
Mass and charge balanced.
Compounds:
- H(+) (MNXM1; mnx:PROTON), H, charge 1, SMILES [H+]
- O2 (MNXM735438; chebi:15379), O2, charge 0, SMILES O=O
- NADPH (MNXM738702; chebi:57783), C21H26N7O17P3, charge -4, SMILES NC(=O)C1=CN([C@@H]2O[C@H](COP(=O)([O-])OP(=O)([O-])OC[C@H]3O[C@@H](N4C=NC5=C4N=CN=C5N)[C@H](OP(=O)([O-])[O-])[C@@H]3O)[C@@H](O)[C@H]2O)C=CC1
- octanoate (MNXM750; chebi:25646), C8H15O2, charge -1, SMILES CCCCCCCC(=O)[O-]
- 7-Hydroxy-Octanoate (MNXM39121; biggM:7ohocata), C8H15O3, charge -1, SMILES CC(O)CCCCCC(=O)[O-]
- NADP(+) (MNXM5; chebi:58349), C21H25N7O17P3, charge -3, SMILES NC(=O)C1=CC=C[N+]([C@@H]2O[C@H](COP(=O)([O-])OP(=O)([O-])OC[C@H]3O[C@@H](N4C=NC5=C4N=CN=C5N)[C@H](OP(=O)([O-])[O-])[C@@H]3O)[C@@H](O)[C@H]2O)=C1
- H2O (WATER; mnx:WATER), H2O, charge 0, SMILES [H]O[H]

The same reaction in each source database:
- BiGG 7OHOCTAc (Formation of 7-Hydroxy-Octanoate): H2O H2O + Nicotinamide adenine dinucleotide phosphate + 7-Hydroxy-Octanoate = H+ + Nicotinamide adenine dinucleotide phosphate - reduced + O2 O2 + Octanoate (n-C8:0)
- VMH 7OHOCTAc: O2 + h + Nicotinamide adenine dinucleotide phosphate - reduced + octanoate (n-C8:0) => Water + Nicotinamide adenine dinucleotide phosphate + 7-Hydroxy-Octanoate
